Organism: Bos taurus
Type: enzyme
General function: Involved in DNA binding
Specific function: May indirectly participate in activation of the NF-kappa-B and MAPK pathways. Acts as a mediator of BMP4-mediated modulation of canonical Wnt signaling activity in neural stem cells. Required for DNA damage-induced ATM phosphorylation, p53 activation and cell cycle arrest. Involved in myelopoiesis (By similarity). Binds to the oxygen responsive element of COX4I2 and represses its transcription under hypoxia conditions (4% oxygen), as well as normoxia conditions (20% oxygen). May repress COX4I2 transactivation induced by CHCHD2 and RBPJ.

Associated metabolites:
Zinc

Protein: CXXC-type zinc finger protein 5 (gene CXXC5, UniProt Q32LB3, BMDBP02444)